Potential mechanism of MET alleviating COPD and CSE-induced GC resistance through activating Nrf2/HO-1 signaling pathway, which can promote the function and expression of MRP1 to increase the expression of HDAC2
Metformin alleviates chronic obstructive pulmonary disease and cigarette smoke extract-induced glucocorticoid resistance by activating the nuclear factor E2-related factor 2/heme oxygenase-1 signaling pathway. Fulin Tao, et al. Korean J Physiol Pharmacol. 2022 Mar 1;26(2):95-111. PMC8890943, F13

MET, metformin; COPD, chronic obstructive pulmonary disease; CSE, cigarette smoke extract; GC, glucocorticoid; Nrf2, nuclear factor E2-related factor 2; HO-1, heme oxygenase-1; MRP1, multidrug resistance protein 1; HDAC2, histone deacetylase 2; 4-HNE, 4-hydroxynonenal; ROS, reactive oxygen species; SOD, superoxide dismutase.

Text mining of the figure suggests these Homo sapiens genes: COPD, KEAP1, TW, GCGR, GC, HDAC2
